Glycan: VI6NeuAc-nLc6Cer
KEGG glycan G00087
Also called: (Gal)3 (Glc)1 (GlcNAc)2 (Neu5Ac)1 (Cer)1

[Properties]
  Mass: 1346.2 (Cer)
  Composition: (Gal)3 (Glc)1 (GlcNAc)2 (Neu5Ac)1 (Cer)1

[Reactions]
  CMP-N-acetylneuraminate + nLc6Cer <=> CMP + VI6NeuAc-nLc6Cer (R06216, EC 2.4.3.-)

[Pathways]
  Glycosphingolipid biosynthesis - lacto and neolacto series (map00601)

[Classification]
  Lipids > SP  Sphingolipids > SP06 Acidic glycosphingolipids > SP0601 Gangliosides

[Cross-references]
  CCSD:  1247 1248 8612 11853 15277 16414 16457 16473 16552 16888 16931
  17101 17360 25465 29783 36191 36846
  GlycomeDB: 618
  JCGGDB: JCGG-STR027229
  LipidBank: GSG1127

[References]
  Holmes EH et al. Synthesis of type 1 and 2 lacto series glycolipid antigens in human colonic adenocarcinoma and derived cell lines is due to activation of a normally unexpressed beta 1----3N-acetylglucosaminyltransferase. J Biol Chem 262:15649-58 (1987) PMID:2960671
